A KEGG ortholog group

[Functional classification]
KEGG Orthology (KO) > Brite Hierarchies > Protein families: metabolism > Peptidases and inhibitors
Peptidases and inhibitors > Cysteine peptidases > Family C14: caspase family

This ortholog is caspase 15.
KEGG ortholog K13521
Symbol: CASP15

[References]
Eckhart L et al. Identification and characterization of a novel mammalian caspase with proapoptotic activity. J Biol Chem 280:35077-80 (2005) doi:10.1074/jbc.C500282200
